Left side:
- a 1,3-diacyl-sn-glycerol [1,3-diacyl-sn-glycerol]: CHEBI:77272; formula C5H6O5R2, charge 0; SMILES [1*]C(=O)OC[C@@H](O)COC([2*])=O
- a 1-acyl-sn-glycerol [1-acyl-sn-glycerol]: CHEBI:64683; formula C4H7O4R, charge 0; SMILES *C(=O)OC[C@@H](O)CO
Right side:
- a triacyl-sn-glycerol [triacyl-sn-glycerol]: CHEBI:64615; formula C6H5O6R3, charge 0; SMILES [1*]C(=O)OC[C@H](COC([3*])=O)OC([2*])=O
- glycerol: CHEBI:17754; formula C3H8O3, charge 0; SMILES OCC(O)CO
Reaction SMILES (left to right): [1*]C(=O)OC[C@@H](O)COC([2*])=O.*C(=O)OC[C@@H](O)CO>>[1*]C(=O)OC[C@H](COC([3*])=O)OC([2*])=O.OCC(O)CO
Status: approved, chemically balanced.

These participants make up RHEA:39859: a 1,3-diacyl-sn-glycerol + a 1-acyl-sn-glycerol = a triacyl-sn-glycerol + glycerol
Specific form of: a 1-acylglycerol + a 1,3-diacylglycerol = a triacylglycerol + glycerol (RHEA:44440)
